Regulon: FruR regulon
Species: Janibacter sp. HTCC2649
Database: RegPrecise 3
Biological process: Fructose utilization
Effector: Fructose
Regulator family: LacI
Regulator locus tag: JNB_11229
Regulog: FruR - Micrococcineae
Regulator type: Transcription factor
Regulation mode: repressor
Size: 6 genes in 3 operons
Method: comparative genomics reconstruction; positions are relative to the first gene's start codon

Regulated operons:
- frcR. Sites: CGATGACAACGTTGTCATGG at -120 (score 6.5); CCGTGACATCGTTGTCAGGA at -42 (score 6.4). Genes: frcR (JNB_11229): Probable fructose utilization transcriptional regulator, LacI-family.
- sacC-sacC. Site: GCATGACAACGTTGTCAACG at -34 (score 5.9). Genes: sacC (JNB_11239): Levanase (EC 3.2.1.65); sacC (JNB_11234): Levanase (EC 3.2.1.65).
- frcB-frcC-frcA. Sites: TCCTGACAACGATGTCACGG at -122 (score 6.4); CCATGACAACGTTGTCATCG at -44 (score 6.5). Genes: frcB (JNB_11224): Fructose ABC transporter, substrate-binding component FrcB; frcC (JNB_11219): Fructose ABC transporter, permease component FrcC; frcA (JNB_11214): Fructose ABC transporter, ATP-binding component FrcA.
